MNXR198054: kaempferol 4'-O-methyltransferase

Reaction: S-adenosyl-L-homocysteine + H(+) + 4'-methoxyflavanone = (S)-S-adenosyl-L-methionine + 4'-hydroxyflavanone
Mass and charge balanced.
Compounds:
- S-adenosyl-L-homocysteine (MNXM1102167; chebi:57856), C14H20N6O5S, charge 0, SMILES NC1=NC=NC2=C1N=CN2[C@@H]1O[C@H](CSCC[C@H]([NH3+])C(=O)[O-])[C@@H](O)[C@H]1O
- H(+) (MNXM1; mnx:PROTON), H, charge 1, SMILES [H+]
- 4'-methoxyflavanone (MNXM731224; chebi:63329), C16H14O3, charge 0, SMILES COC1=CC=C(C2CC(=O)C3=CC=CC=C3O2)C=C1
- (S)-S-adenosyl-L-methionine (MNXM1363766; chebi:142094), C15H23N6O5S, charge 1, SMILES C[S@@+](CC[C@H]([NH3+])C(=O)[O-])C[C@H]1O[C@@H](N2C=NC3=C2N=CN=C3N)[C@H](O)[C@@H]1O
- 4'-hydroxyflavanone (MNXM726006; chebi:34361), C15H12O3, charge 0, SMILES O=C1CC(C2=CC=C(O)C=C2)OC2=CC=CC=C12
EC numbers: 2.1.1.155 (kaempferol 4'-O-methyltransferase)

The same reaction in each source database:
- SABIO-RK 7034: S-Adenosyl-L-methionine + 4-Hydroxyflavanone = S-Adenosyl-L-homocysteine + 4-Methoxyflavanone
